enabled by TSPAN18 Hsap PMID:30573509
Organism: Homo sapiens
Type: Gene Ontology causal activity model

Activities:
1. transmembrane transporter binding, enabled by TSPAN18 [physical interaction: PMID 30573509]
   input: ORAI1 [PMID 30573509]
2. activity of TSPAN18 [mutant phenotype: PMID 30573509]
   is causally upstream of or within inflammatory response [mutant phenotype: PMID 30573509]
3. activity of TSPAN18 [direct assay, mutant phenotype: PMID 30573509]
   is causally upstream of or within step 4 (calcium-mediated signaling) [direct assay, mutant phenotype: PMID 30573509]
4. calcium-mediated signaling
   occurs in: B cell [PMID 30573509]
5. activity of TSPAN18 [direct assay, mutant phenotype: PMID 30573509]
   is causally upstream of or within step 6 (calcium-mediated signaling) [direct assay, mutant phenotype: PMID 30573509]
6. calcium-mediated signaling
   occurs in: T cell [PMID 30573509]
7. activity of TSPAN18 [direct assay, mutant phenotype: PMID 30573509]
   is causally upstream of or within step 8 (calcium-mediated signaling) [direct assay, mutant phenotype: PMID 30573509]
8. calcium-mediated signaling
   occurs in: endothelial cell [PMID 30573509]
9. activity of TSPAN18 [mutant phenotype: PMID 30573509]
   is causally upstream of or within step 10 (regulation of store-operated calcium entry) [mutant phenotype: PMID 30573509]
10. regulation of store-operated calcium entry
   input: ORAI1 [PMID 30573509]
11. activity of TSPAN18 [mutant phenotype: PMID 30573509]
   is causally upstream of or within step 12 (protein localization to cell periphery) [mutant phenotype: PMID 30573509]
12. protein localization to cell periphery
   input: ORAI1 [PMID 30573509]
13. activity of TSPAN18 [mutant phenotype: PMID 30573509]
   is causally upstream of or within step 14 (calcium-ion regulated exocytosis) [mutant phenotype: PMID 30573509]
14. calcium-ion regulated exocytosis
   input: VWF [PMID 30573509]
   occurs in: Weibel-Palade body [PMID 30573509]; endothelial cell [PMID 30573509]
15. activity of ORAI1 [direct assay: PMID 30573509]
   is causally upstream of or within calcium-mediated signaling [direct assay: PMID 30573509]
16. activity of ORAI1 [mutant phenotype: PMID 30573509]
   is causally upstream of or within step 17 (calcium-ion regulated exocytosis) [mutant phenotype: PMID 30573509]
17. calcium-ion regulated exocytosis
   input: VWF [PMID 30573509]
   occurs in: Weibel-Palade body [PMID 30573509]; endothelial cell [PMID 30573509]
18. protein binding, enabled by ORAI1 [physical interaction: PMID 30573509]
   input: TSPAN18 [PMID 30573509]
19. store-operated calcium channel activity, enabled by ORAI1 [direct assay: PMID 30573509]
   part of: store-operated calcium entry [PMID 30573509]
Other statements:
- ORAI1
- ORAI1 (located in cell periphery) [direct assay: PMID 30573509]
- TSPAN18 (located in cell periphery) [direct assay: PMID 30573509]
- store-operated calcium channel activity
- store-operated calcium entry

Gene products: ORAI1, TSPAN18, VWF